Organism: Homo sapiens

Complexes listed under this subunit:
Respiratory chain complex I (intermediate II/230kD), mitochondrial: NDUFS4, NDUFS7, [this subunit] [CORUM, Compleat; PMID 12941961]

Subunit: NDUFV2